Possible Homo sapiens genes, matched automatically to the figure's text: JAK1, TYK2, IRF9, STAT1, STAT2, STAT3, JAK2

Caption: Activation of the JAK-STAT signaling pathway by Lamin dysfunction. Lamin A deficiencies trigger inflammatory cytokine production via aberrant DNA sensing pathways, leading to the release of type I IFNs, such as IFN-β, and IL-6. These cytokines propagate inflammation through autocrine and paracrine signaling, activating the JAK-STAT pathway. (A) Type I IFN response: Type I IFNs bind to their transmembrane receptor, IFNAR, leading to the phosphorylation and autoactivation of JAK1 and TYK2 at the intracellular domain of the receptor. Activated JAK kinases phosphorylate the transcription factors STAT1 and STAT2, facilitating the recruitment of IRF9 to form the interferon-stimulated gene factor 3 (ISGF3) complex. The ISGF3 complex shuttles to the nucleus, where it binds ISREs and induces the transcription of hundreds of ISGs, driving an antiviral and pro-inflammatory cellular state. (B) IL-6-mediated STAT3 activation: IL-6 binding to its receptor (IL-6R) leads to the activation of JAK1, JAK2, and TYK2 through phosphorylation and autoactivation. These kinases subsequently phosphorylate and activate STAT3, promoting its dimerization and nuclear translocation. Once in the nucleus, STAT3 modulates diverse transcriptional programs, amplifying inflammatory responses, altering cellular metabolism, and regulating cell proliferation. Persistent activation of JAK-STAT signaling in laminopathies contributes to chronic inflammation and tissue dysfunction
Paper: Sterile inflammation in laminopathies. Rafael Cancado de Faria, et al. Eur J Cell Biol. 2025 Dec;104(4). PMC13249109, F4
Pathway figure: Activation of the JAK-STAT signaling pathway by Lamin dysfunction
